NAD(+) biosynthesis in Thermococcus kodakarensis (strain ATCC BAA-918 / JCM 12380 / KOD1) (Pyrococcus kodakaraensis (strain KOD1))

Class: Cofactor biosynthesis

Sub-pathway: NAD(+) from deamido-NAD(+) (ammonia route)
Step 1 of 1: NH(3)-dependent NAD(+) synthetase, gene nadE (TK1798), UniProt Q5JJ65, EC 6.3.1.5
  deamido-NAD(+) + NH4(+) + ATP = AMP + diphosphate + NAD(+) + H(+) [RHEA:21188]
  Function: Catalyzes the ATP-dependent amidation of deamido-NAD to form NAD. Uses ammonia as a nitrogen source.
  Evidence for the pathway: by sequence model

Sub-pathway: NAD(+) from nicotinamide D-ribonucleotide
Step 1 of 1: Nicotinamide-nucleotide adenylyltransferase, gene TK0067, UniProt Q5JEF8, EC 2.7.7.1
  beta-nicotinamide D-ribonucleotide + ATP + H(+) = diphosphate + NAD(+) [RHEA:21360]
  Location: Cytoplasm
  Evidence for the pathway: by sequence model

Sub-pathway: quinolinate from iminoaspartate
Step 1 of 1: Quinolinate synthase, gene nadA (TK0296), UniProt Q5JFX9, EC 2.5.1.72
  iminosuccinate + dihydroxyacetone phosphate => quinolinate + phosphate + 2 H2O + H(+) [RHEA:25888]
  Cofactors: [4Fe-4S] cluster
  Location: Cytoplasm
  Evidence for the pathway: by sequence model
